Orb6 kinase is proposed to be part of a regulatory cascade contributing to the mitotic control and responding to the Ras1 and Cdc42-dependent morphological control pathway via the Pak1/Shk1 kinase
Fission yeast orb6, a ser/thr protein kinase related to mammalian rho kinase and myotonic dystrophy kinase, is required for maintenance of cell polarity and coordinates cell morphogenesis with the cell cycle. Fulvia Verde, et al. Proc Natl Acad Sci U S A. 1998 Jun 23;95(13):7526-7531. PMC22672, F8

Orb6 kinase is proposed to be part of a regulatory cascade contributing to the mitotic control and responding to the Ras1 and Cdc42-dependent morphological control pathway via the Pak1/Shk1 kinase. Orb6 kinase regulates independently cell morphogenesis and the cell cycle, mediating its effect on p34cdc2 kinase directly through the Wee1 protein kinase or through some other mechanism dependent on p34cdc2 tyrosine phosphorylation.

Possible Homo sapiens genes, matched automatically to the figure's text: CDC42, PAK1, WEE1
